Pathway figure: Helicopter Perspective on TB Biomarkers: Pathway and Process Based Analysis of Gene Expression Data Provides New Insight into TB Pathogenesis
Paper: A Helicopter Perspective on TB Biomarkers: Pathway and Process Based Analysis of Gene Expression Data Provides New Insight into TB Pathogenesis. Simone A. Joosten, et al. PLoS One. 2013;8(9):e73230. PMC3774688, F1
Candidate Homo sapiens genes, from OCR of the figure and alias matching: PTPRE, PTPRC, GAB2, CRK, LAT, LRRK2, CD2, SRC, MARCKS, ACTR2, ADD2, BNIP3, CD40, LTF, CXCL2, CFLAR, COMP, TNFRSF14, NAMPT, CCL2, MCL1, MEFV, TRIB2, FCRLA
Candidate Mus musculus genes, from OCR of the figure and alias matching: Ptpre, Ptprc, Gab2, Crk, Lat, Lrrk2, Cd2, Ps, Src, Marcks, Adre, Actr2, Add2, Bnip3, Cd40, Ltf, Cxcl2, Cflar, Comp, Tnfrsf14, Nampt, Ccl2, Mcl1, Mefv, Trib2, Tlr4, Fcrla

Caption: All 409 biomarkers were analysed by integrated pathway analysis using Ingenuity and the most dominant network is depicted here. Signalling pathways were coloured according to functional classification into myeloid cells, T cells and B cells and type I interferon related genes.
